Organism: Aspergillus nidulans (strain FGSC A4 / ATCC 38163 / CBS 112.46 / NRRL 194 / M139) (Emericella nidulans)

Member: Geranylgeranyl pyrophosphate synthase AN1592, gene AN1592, UniProt A0A1U8QLG8, EC 2.5.1.-, 2.5.1.1, 2.5.1.29, 2.5.1.10
  isopentenyl diphosphate + dimethylallyl diphosphate = (2E)-geranyl diphosphate + diphosphate [RHEA:22408]
  isopentenyl diphosphate + (2E)-geranyl diphosphate = (2E,6E)-farnesyl diphosphate + diphosphate [RHEA:19361]
  isopentenyl diphosphate + (2E,6E)-farnesyl diphosphate = (2E,6E,10E)-geranylgeranyl diphosphate + diphosphate [RHEA:17653]
  Cofactors: Mg(2+)
  Evidence for the pathway: curator inference (PMID:22506079)
Member: Glutathione S-transferase AN1595, gene AN1595, UniProt A0A1U8QXK4, EC 2.5.1.-
  Function: Glutathione S-transferase; part of the gene cluster that mediates the biosynthesis of the diterpene ent-pimara-8(14),15-diene (PD) (PubMed:22506079, PubMed:27098256). Within the cluster, the HMG-CoA reductase AN1593 functions in the mevalonate pathway, which produces isoprenoid precursors (PubMed:22506079, PubMed:27098256). The geranylgeranyl pyrophosphate (GGPP) synthase AN1592 is needed in the formation of GGPP, the precursor for diterpenes (PubMed:22506079, PubMed:27098256). Lastly, the pimaradiene synthase pbcA performs the 2 cyclization steps that convert GGPP to ent-pimara-8(14),15-diene (PubMed:22506079, PubMed:27098256). The putative roles of the remaining cluster enzymes in ent-pimara-8(14),15-diene biosynthesis is unclear (Probable). The cytochrome P450 monooxygenase AN1598, the glutathione S-transferase AN1595, the oxidoreductases AN1596 and AN1597 probably function as decorative enzymes (Probable). It is possible that in biological conditions the compound is oxidized to ent-pimara-8(14),15-dien-19-oic acid, which is a bioactive diterpene compound predominant in many plant extracts (Probable).
  Evidence for the pathway: curator inference (PMID:22506079)
Member: Oxidoreductase AN1596, gene AN1596, UniProt A0A1U8QP15, EC 1.-.-.-
  Function: Oxidoreductase; part of the gene cluster that mediates the biosynthesis of the diterpene ent-pimara-8(14),15-diene (PD) (PubMed:22506079, PubMed:27098256). Within the cluster, the HMG-CoA reductase AN1593 functions in the mevalonate pathway, which produces isoprenoid precursors (PubMed:22506079, PubMed:27098256). The geranylgeranyl pyrophosphate (GGPP) synthase AN1592 is needed in the formation of GGPP, the precursor for diterpenes (PubMed:22506079, PubMed:27098256). Lastly, the pimaradiene synthase pbcA performs the 2 cyclization steps that convert GGPP to ent-pimara-8(14),15-diene (PubMed:22506079, PubMed:27098256). The putative roles of the remaining cluster enzymes in ent-pimara-8(14),15-diene biosynthesis is unclear (Probable). The cytochrome P450 monooxygenase AN1598, the glutathione S-transferase AN1595, the oxidoreductases AN1596 and AN1597 probably function as decorative enzymes (Probable). It is possible that in biological conditions the compound is oxidized to ent-pimara-8(14),15-dien-19-oic acid, which is a bioactive diterpene compound predominant in many plant extracts (Probable).
  Evidence for the pathway: curator inference (PMID:22506079)
Member: Oxidoreductase AN1597, gene AN1597, UniProt A0A1U8QJR1, EC 1.-.-.-
  Function: Oxidoreductase; part of the gene cluster that mediates the biosynthesis of the diterpene ent-pimara-8(14),15-diene (PD) (PubMed:22506079, PubMed:27098256). Within the cluster, the HMG-CoA reductase AN1593 functions in the mevalonate pathway, which produces isoprenoid precursors (PubMed:22506079, PubMed:27098256). The geranylgeranyl pyrophosphate (GGPP) synthase AN1592 is needed in the formation of GGPP, the precursor for diterpenes (PubMed:22506079, PubMed:27098256). Lastly, the pimaradiene synthase pbcA performs the 2 cyclization steps that convert GGPP to ent-pimara-8(14),15-diene (PubMed:22506079, PubMed:27098256). The putative roles of the remaining cluster enzymes in ent-pimara-8(14),15-diene biosynthesis is unclear (Probable). The cytochrome P450 monooxygenase AN1598, the glutathione S-transferase AN1595, the oxidoreductases AN1596 and AN1597 probably function as decorative enzymes (Probable). It is possible that in biological conditions the compound is oxidized to ent-pimara-8(14),15-dien-19-oic acid, which is a bioactive diterpene compound predominant in many plant extracts (Probable).
  Evidence for the pathway: curator inference (PMID:22506079)
Member: Cytochrome P450 monooxygenase AN1598, gene AN1598, UniProt C8VN91, EC 1.-.-.-
  Cofactors: heme
  Location: Membrane; Single-pass membrane protein
  Function: Bifunctional terpene synthase; part of the gene cluster that mediates the biosynthesis of the diterpene ent-pimara-8(14),15-diene (PD) (PubMed:22506079, PubMed:27098256). Within the cluster, the HMG-CoA reductase AN1593 functions in the mevalonate pathway, which produces isoprenoid precursors (PubMed:22506079, PubMed:27098256). The geranylgeranyl pyrophosphate (GGPP) synthase AN1592 is needed in the formation of GGPP, the precursor for diterpenes (PubMed:22506079, PubMed:27098256). Lastly, the pimaradiene synthase pbcA performs the 2 cyclization steps that convert GGPP to ent-pimara-8(14),15-diene (PubMed:22506079, PubMed:27098256). The putative roles of the remaining cluster enzymes in ent-pimara-8(14),15-diene biosynthesis is unclear (Probable). The cytochrome P450 monooxygenase AN1598, the glutathione S-transferase AN1595, the oxidoreductases AN1596 and AN1597 probably function as decorative enzymes (Probable). It is possible that in biological conditions the compound is oxidized to ent-pimara-8(14),15-dien-19-oic acid, which is a bioactive diterpene compound predominant in many plant extracts (Probable).
  Evidence for the pathway: curator inference (PMID:22506079)
Member: Non-reducing polyketide synthase ausA, gene ausA, UniProt Q5ATJ7, EC 2.3.1.-
  3 malonyl-CoA + acetyl-CoA + 2 S-adenosyl-L-methionine => 3,5-dimethylorsellinate + 2 S-adenosyl-L-homocysteine + 3 CO2 + 4 CoA [RHEA:49628] PMID:21658102, PMID:22329759
  Function: Non-reducing polyketide synthase; part of the gene cluster A that mediates the biosynthesis of austinol and dehydroaustinol, two fungal meroterpenoids (PubMed:22329759). The first step of the pathway is the synthesis of 3,5-dimethylorsellinic acid by the polyketide synthase ausA (PubMed:22329759). 3,5-dimethylorsellinic acid is then prenylated by the polyprenyl transferase ausN (PubMed:22329759). Further epoxidation by the FAD-dependent monooxygenase ausM and cyclization by the probable terpene cyclase ausL lead to the formation of protoaustinoid A (PubMed:22329759). Protoaustinoid A is then oxidized to spiro-lactone preaustinoid A3 by the combined action of the FAD-binding monooxygenases ausB and ausC, and the dioxygenase ausE (PubMed:22329759, PubMed:23865690). Acid-catalyzed keto-rearrangement and ring contraction of the tetraketide portion of preaustinoid A3 by ausJ lead to the formation of preaustinoid A4 (PubMed:22329759). The aldo-keto reductase ausK, with the help of ausH, is involved in the next step by transforming preaustinoid A4 into isoaustinone which is in turn hydroxylated by the P450 monooxygenase ausI to form austinolide (PubMed:22329759). Finally, the cytochrome P450 monooxygenase ausG modifies austinolide to austinol (PubMed:22329759). Austinol can be further modified to dehydroaustinol which forms a diffusible complex with diorcinol that initiates conidiation (PubMed:22234162, PubMed:22329759). Due to genetic rearrangements of the clusters and the subsequent loss of some enzymes, the end products of the Emericella nidulans austinoid biosynthesis clusters are austinol and dehydroaustinol, even if additional enzymes, such as the O-acetyltransferase ausQ and the cytochrome P450 monooxygenase ausR are still functional (PubMed:29076725).
  Evidence for the pathway: experimental (PMID:21658102, PMID:22329759)
Member: FAD-binding monooxygenase ausB, gene ausB, UniProt Q5ATK1, EC 1.14.13.-
  protoaustinoid A + AH2 + O2 => berkeleyone A + A + H2O [RHEA:65140] PMID:23865690
  Cofactors: FAD
  Location: Membrane; Single-pass membrane protein
  Evidence for the pathway: experimental (PMID:22329759)
Member: FAD-binding monooxygenase ausC, gene ausC, UniProt C8VE79, EC 1.14.13.-
  preaustinoid A + AH2 + O2 => preaustinoid A1 + A + H2O [RHEA:65168] PMID:23865690
  Cofactors: FAD
  Location: Membrane; Single-pass membrane protein
  Function: FAD-binding monooxygenase; part of the gene cluster A that mediates the biosynthesis of austinol and dehydroaustinol, two fungal meroterpenoids (PubMed:22329759). The first step of the pathway is the synthesis of 3,5-dimethylorsellinic acid by the polyketide synthase ausA (PubMed:22329759). 3,5-dimethylorsellinic acid is then prenylated by the polyprenyl transferase ausN (PubMed:22329759). Further epoxidation by the FAD-dependent monooxygenase ausM and cyclization by the probable terpene cyclase ausL lead to the formation of protoaustinoid A (PubMed:22329759). Protoaustinoid A is then oxidized to spiro-lactone preaustinoid A3 by the combined action of the FAD-binding monooxygenases ausB and ausC, and the dioxygenase ausE (PubMed:22329759, PubMed:23865690). Acid-catalyzed keto-rearrangement and ring contraction of the tetraketide portion of preaustinoid A3 by ausJ lead to the formation of preaustinoid A4 (PubMed:22329759). The aldo-keto reductase ausK, with the help of ausH, is involved in the next step by transforming preaustinoid A4 into isoaustinone which is in turn hydroxylated by the P450 monooxygenase ausI to form austinolide (PubMed:22329759). Finally, the cytochrome P450 monooxygenase ausG modifies austinolide to austinol (PubMed:22329759). Austinol can be further modified to dehydroaustinol which forms a diffusible complex with diorcinol that initiates conidiation (PubMed:22234162, PubMed:22329759). Due to genetic rearrangements of the clusters and the subsequent loss of some enzymes, the end products of the Emericella nidulans austinoid biosynthesis clusters are austinol and dehydroaustinol, even if additional enzymes, such as the O-acetyltransferase ausQ and the cytochrome P450 monooxygenase ausR are still functional (PubMed:29076725).
  Evidence for the pathway: experimental (PMID:22329759)
Member: Methyltransferase ausD, gene ausD, UniProt C8VE82, EC 2.1.3.-
  Function: Methyltransferase; part of the gene cluster A that mediates the biosynthesis of austinol and dehydroaustinol, two fungal meroterpenoids (PubMed:22329759). The first step of the pathway is the synthesis of 3,5-dimethylorsellinic acid by the polyketide synthase ausA (PubMed:22329759). 3,5-dimethylorsellinic acid is then prenylated by the polyprenyl transferase ausN (PubMed:22329759). Further epoxidation by the FAD-dependent monooxygenase ausM and cyclization by the probable terpene cyclase ausL lead to the formation of protoaustinoid A (PubMed:22329759). Protoaustinoid A is then oxidized to spiro-lactone preaustinoid A3 by the combined action of the FAD-binding monooxygenases ausB and ausC, and the dioxygenase ausE (PubMed:22329759, PubMed:23865690). Acid-catalyzed keto-rearrangement and ring contraction of the tetraketide portion of preaustinoid A3 by ausJ lead to the formation of preaustinoid A4 (PubMed:22329759). The aldo-keto reductase ausK, with the help of ausH, is involved in the next step by transforming preaustinoid A4 into isoaustinone which is in turn hydroxylated by the P450 monooxygenase ausI to form austinolide (PubMed:22329759). Finally, the cytochrome P450 monooxygenase ausG modifies austinolide to austinol (PubMed:22329759). Austinol can be further modified to dehydroaustinol which forms a diffusible complex with diorcinol that initiates conidiation (PubMed:22234162, PubMed:22329759). Due to genetic rearrangements of the clusters and the subsequent loss of some enzymes, the end products of the Emericella nidulans austinoid biosynthesis clusters are austinol and dehydroaustinol, even if additional enzymes, such as the O-acetyltransferase ausQ and the cytochrome P450 monooxygenase ausR are still functional (PubMed:29076725).
  Evidence for the pathway: experimental (PMID:22329759)
Member: Multifunctional dioxygenase ausE, gene ausE, UniProt Q5AR34, EC 1.14.11.-
  preaustinoid A1 + 2-oxoglutarate + O2 => preaustinoid A2 + succinate + CO2 + H2O [RHEA:65132] PMID:23865690, PMID:29317628
  preaustinoid A2 + 2-oxoglutarate + O2 => preaustinoid A3 + succinate + CO2 + H2O [RHEA:65156] PMID:23865690
  berkeleyone A + 2-oxoglutarate + O2 => preaustinoid A + succinate + CO2 + H2O [RHEA:65144] PMID:23865690
  Cofactors: Fe cation
  Evidence for the pathway: experimental (PMID:22329759, PMID:29317628)
Member: Austinoid biosynthesis clusters protein F, gene ausF, UniProt Q5AR33
  Function: Part of the gene cluster B that mediates the biosynthesis of austinol and dehydroaustinol, two fungal meroterpenoids (PubMed:22329759). The first step of the pathway is the synthesis of 3,5-dimethylorsellinic acid by the polyketide synthase ausA (PubMed:22329759). 3,5-dimethylorsellinic acid is then prenylated by the polyprenyl transferase ausN (PubMed:22329759). Further epoxidation by the FAD-dependent monooxygenase ausM and cyclization by the probable terpene cyclase ausL lead to the formation of protoaustinoid A (PubMed:22329759). Protoaustinoid A is then oxidized to spiro-lactone preaustinoid A3 by the combined action of the FAD-binding monooxygenases ausB and ausC, and the dioxygenase ausE (PubMed:22329759, PubMed:23865690). Acid-catalyzed keto-rearrangement and ring contraction of the tetraketide portion of preaustinoid A3 by ausJ lead to the formation of preaustinoid A4 (PubMed:22329759). The aldo-keto reductase ausK, with the help of ausH, is involved in the next step by transforming preaustinoid A4 into isoaustinone which is in turn hydroxylated by the P450 monooxygenase ausI to form austinolide (PubMed:22329759). Finally, the cytochrome P450 monooxygenase ausG modifies austinolide to austinol (PubMed:22329759). Austinol can be further modified to dehydroaustinol which forms a diffusible complex with diorcinol that initiates conidiation (PubMed:22234162, PubMed:22329759). Due to genetic rearrangements of the clusters and the subsequent loss of some enzymes, the end products of the Emericella nidulans austinoid biosynthesis clusters are austinol and dehydroaustinol, even if additional enzymes, such as the O-acetyltransferase ausQ and the cytochrome P450 monooxygenase ausR are still functional (PubMed:29076725).
  Evidence for the pathway: experimental (PMID:22329759)
Member: Cytochrome P450 monooxygenase ausG, gene ausG, UniProt Q5AR32, EC 1.-.-.-
  Cofactors: heme
  Location: Membrane; Single-pass membrane protein
  Function: Cytochrome P450 monooxygenase; part of the gene cluster B that mediates the biosynthesis of austinol and dehydroaustinol, two fungal meroterpenoids (PubMed:22329759). The first step of the pathway is the synthesis of 3,5-dimethylorsellinic acid by the polyketide synthase ausA (PubMed:22329759). 3,5-dimethylorsellinic acid is then prenylated by the polyprenyl transferase ausN (PubMed:22329759). Further epoxidation by the FAD-dependent monooxygenase ausM and cyclization by the probable terpene cyclase ausL lead to the formation of protoaustinoid A (PubMed:22329759). Protoaustinoid A is then oxidized to spiro-lactone preaustinoid A3 by the combined action of the FAD-binding monooxygenases ausB and ausC, and the dioxygenase ausE (PubMed:22329759, PubMed:23865690). Acid-catalyzed keto-rearrangement and ring contraction of the tetraketide portion of preaustinoid A3 by ausJ lead to the formation of preaustinoid A4 (PubMed:22329759). The aldo-keto reductase ausK, with the help of ausH, is involved in the next step by transforming preaustinoid A4 into isoaustinone which is in turn hydroxylated by the P450 monooxygenase ausI to form austinolide (PubMed:22329759). Finally, the cytochrome P450 monooxygenase ausG modifies austinolide to austinol (PubMed:22329759). Austinol can be further modified to dehydroaustinol which forms a diffusible complex with diorcinol that initiates conidiation (PubMed:22234162, PubMed:22329759). Due to genetic rearrangements of the clusters and the subsequent loss of some enzymes, the end products of the Emericella nidulans austinoid biosynthesis clusters are austinol and dehydroaustinol, even if additional enzymes, such as the O-acetyltransferase ausQ and the cytochrome P450 monooxygenase ausR are still functional (PubMed:29076725).
  Evidence for the pathway: experimental (PMID:22329759)
Member: Austinoid biosynthesis clusters protein H, gene ausH, UniProt Q5AR31
  Function: Part of the gene cluster B that mediates the biosynthesis of austinol and dehydroaustinol, two fungal meroterpenoids (PubMed:22329759). The first step of the pathway is the synthesis of 3,5-dimethylorsellinic acid by the polyketide synthase ausA (PubMed:22329759). 3,5-dimethylorsellinic acid is then prenylated by the polyprenyl transferase ausN (PubMed:22329759). Further epoxidation by the FAD-dependent monooxygenase ausM and cyclization by the probable terpene cyclase ausL lead to the formation of protoaustinoid A (PubMed:22329759). Protoaustinoid A is then oxidized to spiro-lactone preaustinoid A3 by the combined action of the FAD-binding monooxygenases ausB and ausC, and the dioxygenase ausE (PubMed:22329759, PubMed:23865690). Acid-catalyzed keto-rearrangement and ring contraction of the tetraketide portion of preaustinoid A3 by ausJ lead to the formation of preaustinoid A4 (PubMed:22329759). The aldo-keto reductase ausK, with the help of ausH, is involved in the next step by transforming preaustinoid A4 into isoaustinone which is in turn hydroxylated by the P450 monooxygenase ausI to form austinolide (PubMed:22329759). Finally, the cytochrome P450 monooxygenase ausG modifies austinolide to austinol (PubMed:22329759). Austinol can be further modified to dehydroaustinol which forms a diffusible complex with diorcinol that initiates conidiation (PubMed:22234162, PubMed:22329759). Due to genetic rearrangements of the clusters and the subsequent loss of some enzymes, the end products of the Emericella nidulans austinoid biosynthesis clusters are austinol and dehydroaustinol, even if additional enzymes, such as the O-acetyltransferase ausQ and the cytochrome P450 monooxygenase ausR are still functional (PubMed:29076725).
  Evidence for the pathway: experimental (PMID:22329759)
Member: Cytochrome P450 monooxygenase ausI, gene ausI, UniProt Q5AR27, EC 1.-.-.-
  Cofactors: heme
  Location: Membrane; Single-pass membrane protein
  Function: Cytochrome P450 monooxygenase; part of the gene cluster B that mediates the biosynthesis of austinol and dehydroaustinol, two fungal meroterpenoids (PubMed:22329759). The first step of the pathway is the synthesis of 3,5-dimethylorsellinic acid by the polyketide synthase ausA (PubMed:22329759). 3,5-dimethylorsellinic acid is then prenylated by the polyprenyl transferase ausN (PubMed:22329759). Further epoxidation by the FAD-dependent monooxygenase ausM and cyclization by the probable terpene cyclase ausL lead to the formation of protoaustinoid A (PubMed:22329759). Protoaustinoid A is then oxidized to spiro-lactone preaustinoid A3 by the combined action of the FAD-binding monooxygenases ausB and ausC, and the dioxygenase ausE (PubMed:22329759, PubMed:23865690). Acid-catalyzed keto-rearrangement and ring contraction of the tetraketide portion of preaustinoid A3 by ausJ lead to the formation of preaustinoid A4 (PubMed:22329759). The aldo-keto reductase ausK, with the help of ausH, is involved in the next step by transforming preaustinoid A4 into isoaustinone which is in turn hydroxylated by the P450 monooxygenase ausI to form austinolide (PubMed:22329759). Finally, the cytochrome P450 monooxygenase ausG modifies austinolide to austinol (PubMed:22329759). Austinol can be further modified to dehydroaustinol which forms a diffusible complex with diorcinol that initiates conidiation (PubMed:22234162, PubMed:22329759). Due to genetic rearrangements of the clusters and the subsequent loss of some enzymes, the end products of the Emericella nidulans austinoid biosynthesis clusters are austinol and dehydroaustinol, even if additional enzymes, such as the O-acetyltransferase ausQ and the cytochrome P450 monooxygenase ausR are still functional (PubMed:29076725).
  Evidence for the pathway: experimental (PMID:22329759)

Pathway: terpenoid biosynthesis (secondary metabolite biosynthesis) in Aspergillus nidulans (strain FGSC A4 / ATCC 38163 / CBS 112.46 / NRRL 194 / M139) (Emericella nidulans). (part 1 of 2)
